Candidate Homo sapiens genes, from OCR of the figure and alias matching: CASTOR1, CASTOR2, RHEB, SLC38A9

Caption: Rag GTPase-dependent amino acid signaling pathway upstream of mTORC1. (A) Current model of mTORC1 activation by amino acids in mammals. In the presence of amino acids, the heterodimeric Rag GTPase complex is comprised of GTP-bound RagA/B and GDP-bound RagC/D (active Rag complex). The active Rag complex anchors mTORC1 to the lysosome. During amino acid scarcity, mTORC1 is dispersed throughout the cell at an unknown location. Ragulator functions as a scaffold to anchor the Rag complex to the lysosome, and is a GEF for RagA/B. v-ATPase binds to Ragulator and is required for mTORC1 activity. GATOR1 functions upstream of the Rag complex as a GAP for RagA/B. KICKSTOR is thought to tether GATOR1 to the lysosome. GATOR2 functions upstream of GATOR1 and inhibits GATOR1 through an unknown mechanism. Sestrin1/2 is a cytosolic leucine sensor and CASTOR1/2 is a cytosolic arginine sensor. In the absence of amino acids, Sestrin1/2 and CASTOR1/2 bind to and inhibit GATOR2. The presence of leucine or arginine interrupts the interaction between Sestrin1/2 and GATOR2 or CASTOR1/2 and GATOR2. FLCN-FNIP2 is a GAP for RagC/D. Positive regulators of mTORC1 are indicated in green and negative regulators are indicated in red. (B) Current model of TORC1 activation by amino acids in yeast. In their active form, Gtr1 binds to GTP and Gtr2 binds to GDP. Ego1, Ego2, and Ego3 form the EGO complex that anchors the Gtr complex to the lysosome. Vam6 is a GEF for Gtr1. Lst7-Lst4 acts as a GAP for Gtr2. SEACAT inhibits SEACIT, which is a GAP for Gtr1. Methionine activates TORC1 activity by promoting SAM synthesis, which in turn activates PP2A and inhibits SEACIT. Leucine activates TORC1 through Cdc60. Positive regulators of TORC1 are indicated in green and negative regulators are indicated in red.
Paper: Amino acid and small GTPase regulation of mTORC1. Thu P. Nguyen, et al. Cell Logist. 2017;7(4):e1378794. PMC5739091, F1
Pathway figure: Rag GTPase-dependent amino acid signaling pathway upstream of mTORC1
